Reaction: N6-monoubiquitinyl-[protein]-L-lysine (MNXM6407) + H2O (WATER) = Protein-L-lysine (MNXM680858) + N-Alkylglycine (MNXM728582)
Not balanced or not checked.

The same reaction in each source database:
- ModelSEED: H2O + PROTEIN-N-UBIQUITYL-LYSINE = N-Alkylglycine + Protein-L-lysine

Names: ubiquitinyl hydrolase 1; desampylase
EC numbers: 3.4.19.12 (ubiquitinyl hydrolase 1); 3.4.19.15 (desampylase)
Source identifiers: ModelSEED rxn43491
MetaNetX MNXR185185
